In silico identification of microRNAs predicted to regulate N-myristoyltransferase and Methionine Aminopeptidase 2 functions in cancer and infectious diseases
In silico identification of microRNAs predicted to regulate N-myristoyltransferase and Methionine Aminopeptidase 2 functions in cancer and infectious diseases. Ranjit Chauhan, et al. PLoS One. 2018;13(3):e0194612. PMC5868815, F4

The figure illustrates A) colorectal cancer pathway and B) prostate cancer pathway that contain genes that are targeted by miRNAs which regulate NMT gene. (Rac1, Rac family small GTPase 1; Wnt, Wingless-related integration site; FOS, Fos Proto-Oncogene, AP-1 Transcription Factor Subunit; APC, Adenomatosis Polyposis Coli Tumor Suppressor; AXIN2, Axis Inhibition Protein 2; CTNNB1, Catenin Beta 1; CASP3, Caspase 3; APPL, Adaptor Protein, Phosphotyrosine Interacting With PH Domain And Leucine Zipper 1; CCND1, Cyclin D1; RALGDS, Ral Guanine nucleotide dissociation stimulator; MSH6, MutS homolog 6; BCL2, B-Cell CLL/Lymphoma 2; TGFBR2, Transforming Growth Factor Beta Receptor 2; SMAD, SMAD Family Member 3 (mothers against decapentaplegic); Myc, MYC Proto-Oncogene; BAX, BCL2 Associated X, Apoptosis Regulator; CYCS, Cytochrome C, DCC, Deleted In Colorectal Carcinoma; LEF, lymphoid enhancer binding factor 1; P53, Phosphoprotein-53. AR, androgen receptor; FOXO1, Forkhead Box O1; PTEN, Phosphatase And Tensin Homolog; GSTP1, Glutathione S-Transferase Pi 1; CDK2, Cyclin Dependent Kinase 2; Rb1, Retinoblastoma 1; E2F3, E2F Transcription Factor 3; EGF, Epidermal Growth Factor; SRD5A2, Steroid 5 Alpha-Reductase 2; PSA, Kallikrein 3; MDM2, RING-Type E3 Ubiquitin Transferase Mdm2; PDK1, Pyruvate Dehydrogenase Kinase 1; CDKN1A, Cyclin Dependent Kinase Inhibitor 1A; CREBBP, CREB Binding Protein; CREB3L1, AMP Responsive Element Binding Protein 3 Like 1).

Text mining of the figure suggests these Homo sapiens genes: APC, AXIN2, AKT3, CCND1, BAD, ACF, CASP9, JUN, BRAF, MAP2K1, KRAS, FOS, MAPK1, CASP3, RALGDS, RAC1, TGFB2, SMAD3, SMAD4, TGFBR2, HLA-DRB1, MSH6, BCL2, CYCS, AR, PTEN, GSTP1, CDK2, RB1, PTOS1, E2F3, CDKN1A, PDK1, PIK3CA, EGF, MDM2, CREBBP, GRB2, SOS1, CTNNB1, SRD5A2, LEF1, IKBKB, NFKB1, MTOR, HSP90B1
